Pathways of macro-autophagy
Ischemia and Reperfusion Injury in Kidney Transplantation: Relevant Mechanisms in Injury and Repair. Gertrude J. Nieuwenhuijs-Moeke, et al. J Clin Med. 2020 Jan;9(1):253. PMC7019324, F3

Pathways of macro-autophagy. Initiation of autophagy is regulated by mTORC1 (mammalian target of rapamycin complex 1) and AMPK (AMP-activated kinase). Together, they regulate the activity of the ULK1/2 complex consisting of ULK1/2 (Unc-51 like autophagy activating kinase), FIP200 (FAK family kinase interacting protein of 200 kDa) and the autophagy related proteins (ATG) ATG13 and ATG10. Activation of mTOR leads to the phosphorylation of this complex and inhibition of autophagy (for instance, through the phosphatidylinositol 3-kinase (PI3K)/ Protein kinase B (AKT) or the mitogen-activated protein kinase (MAPK)/ extracellular signal–regulated kinase (Erk) 1/2 signalling pathway) whereas activation of AMPK activates autophagy. AMPK, activated upon intracellular AMP increase, is able to activate autophagy by inhibition of the mTORC1 through dissociation of mTORC1 from ULK1/2 allowing ULK1/2 to be activated. AMPK, is also able to initiate autophagy in a direct way by phosphorylation of ULK1/2 forming the ULK1/2-complex.Another complex involved in the initiation is the autophagy inducible beclin-1 complex (or class III PI3K complex) which consists of Vps34 (phosphatidylinositol 3-kinase), beclin-1 (a BH3 only domain protein member of the Bcl-2 family), vps15 and ATG14. This complex is activated by the ULK-1 complex and inhibited by Bcl-2 and Bcl-XL. The ULK1/2 and class III PI3K complexes join to form the phagopore and eventually the autophagosme. This process is mediated by the ATG5-ATG12-ATG16 complex and the formation of phosphatidylethanolamine-conjugated Light Chain (LC) 3 (LC3-II) facilitating elongation of the bilipid membrane to form a closed autophagosme. The autophagosome fuses with a lysosome and the content of the autolysosome is degenerated and the components are released to be reused to synthesise new proteins or to function as an energy source for the cell. PDK-1: pyruvate dehydrogenase kinase-1.

Candidate Homo sapiens genes, from OCR of the figure and alias matching: PDK1, ATG14, ATG13, ATG10, ULK1, ATG12, ATG3, ATG5
